Pathway figure: Signaling events during EMT
Paper: The epithelial–mesenchymal transition: new insights in signaling, development, and disease. Jonathan M. Lee, et al. J Cell Biol. 2006 Mar 27;172(7):973-981. PMC2063755, Figure 1
Candidate Homo sapiens genes, from OCR of the figure and alias matching: SMAD2, FOXC2, CTNNB1, LEF1, GSK3B, CRK, SRC, MTA3, HDAC1, HDAC2, ILK

Caption: Signaling events during EMT. The major signaling events that were reported in the meeting are summarized. Cleavage of E-cadherin (yellow) by MMP-3 resulted in activation of Snail1 through ROS. Snail1 localization to the nucleus is controlled by phosphorylation of a nuclear export motif and a proteosomal degradation motif, which are each phosphorylatable by GSK-3β. An ILK-responsive element in the Snail1 promoter binds PARP-1. Snail1 expression is inhibited by the MTA3–NuRD chromosomal rearrangement complex, acting downstream of the activated estrogen receptor. Repression of E-cadherin by Snail1, Twist, or other repressors leads indirectly to expression of vimentin and other mesenchymal gene products, partly because of β-catenin/Tcf–Lef1 activation. FOX-C2, as well as SIP1, can also directly activate mesenchymal gene expression. Translocation of β-catenin to the nucleus requires BCL9-2, which itself can induce EMT. Abundance of β-catenin is regulated by phosphorylation-dependent proteosomal degradation, unless GSK-3β is silenced through Wnt signaling. TGF-β is known to activate this canonical Wnt pathway, but TGF-β also directly activates the Tcf–Lef1 transcription complex through tyrosine phosphorylation of SMAD-2. The c-Met receptor tyrosine kinase, through the Crk adaptor, also stimulates EMT.
